Reaction: 1,2-Diacyl-sn-glycerol(14:0/16:3(6Z,9Z,12Z)) + Digalactosyl-diacylglycerol(18:1(9Z)/16:2(9Z,12Z)) = 1,2-Diacyl-3-O-galactosyl-sn-glycerol(14:0/16:3(6Z,9Z,12Z)) + 1,2-Diacyl-3-O-galactosyl-sn-glycerol(18:1(9Z)/16:2(9Z,12Z))
Not balanced or not checked.
Compounds:
- 1,2-Diacyl-sn-glycerol(14:0/16:3(6Z,9Z,12Z)) (MNXM1091501; biggM:12dgr140163n4)
- Digalactosyl-diacylglycerol(18:1(9Z)/16:2(9Z,12Z)) (MNXM1092841; biggM:dgdg1819Z162n4)
- 1,2-Diacyl-3-O-galactosyl-sn-glycerol(14:0/16:3(6Z,9Z,12Z)) (MNXM1093365; biggM:mgdg140163n4)
- 1,2-Diacyl-3-O-galactosyl-sn-glycerol(18:1(9Z)/16:2(9Z,12Z)) (MNXM1093374; biggM:mgdg1819Z162n4)

The same reaction in each source database:
- BiGG: Digalactosyl-diacylglycerol(18:1(9Z)/16:2(9Z,12Z)) + 1,2-Diacyl-sn-glycerol(14:0/16:3(6Z,9Z,12Z)) = 1,2-Diacyl-3-O-galactosyl-sn-glycerol(18:1(9Z)/16:2(9Z,12Z)) + 1,2-Diacyl-3-O-galactosyl-sn-glycerol(14:0/16:3(6Z,9Z,12Z))

Names: Galactolipid galactosyltransferase(18:1(9Z)/16:2(9Z,12Z))

Source identifiers: BiGG GGGT_OLE_HDDE_13_h
MetaNetX MNXR157684
